Ortholog: Asfivirus DNA-directed RNA polymerase RPB10
KEGG ortholog K26376
Symbol: CP80R

Functional classification
- KEGG Orthology (KO) > Brite Hierarchies > Viral protein families > Viral proteins
- Viral proteins > dsDNA viruses > Asfivirus

Cross-references
- GO: 0003899

References
- Yanez RJ et al. Analysis of the complete nucleotide sequence of African swine fever virus. Virology 208:249-78 (1995) PMID:11831707
